# (3R)-3-hydroxydodecanoyl-[acyl-carrier-protein]:NADP+ oxidoreductase
KEGG reaction R04964

Equation
(3R)-3-Hydroxydodecanoyl-[acyl-carrier protein] + NADP+ <=> 3-Oxododecanoyl-[acp] + NADPH + H+

Compounds
NADPH (C00005, C21H30N7O17P3)
NADP+ (C00006, C21H29N7O17P3)
H+ (C00080, H)
3-Oxododecanoyl-[acp] (C05756, C12H21O2SR)
(3R)-3-Hydroxydodecanoyl-[acyl-carrier protein] (C05757, C12H23O2SR)

Substrate-product pairs
NADPH / NADP+ (RC00001)
3-Oxododecanoyl-[acp] / (3R)-3-Hydroxydodecanoyl-[acyl-carrier protein] (RC00029)

Pathways
Fatty acid biosynthesis (map00061)
Metabolic pathways (map01100)
Fatty acid metabolism (map01212)

Modules
Fatty acid biosynthesis, elongation (M00083)

Enzymes
3-oxoacyl-[acyl-carrier-protein] reductase (EC 1.1.1.100)
fatty-acid synthase system (EC 2.3.1.85)
fatty-acyl-CoA synthase system (EC 2.3.1.86)
(EC 1.1.1.-)
(EC 2.3.1.-)

Orthologs
3-oxoacyl-[acyl-carrier protein] reductase (fabG, OAR1, K00059): budding yeast OAR1; Arabidopsis AT1G24360, AT3G03980, AT3G04000, AT4G13180, AT5G18210; E. coli fabG
fatty acid synthase, animal type (FASN, K00665): human FASN
fatty acid synthase subunit alpha, fungi type (FAS2, K00667): budding yeast FAS2
fatty acid synthase, bacteria type (fas, K11533)
carbonyl reductase 4 / 3-oxoacyl-[acyl-carrier protein] reductase beta subunit (CBR4, K11539): human CBR4

References
Venkatesan R et al. Insights into mitochondrial fatty acid synthesis from the structure of heterotetrameric 3-ketoacyl-ACP reductase/3R-hydroxyacyl-CoA dehydrogenase. Nat Commun 5:4805 (2014) PMID:25203508
Hiltunen JK et al. 17B-hydroxysteroid dehydrogenases as acyl thioester metabolizing enzymes. Mol Cell Endocrinol 489:107-118 (2019) PMID:30508570
